An enzyme class
Reactions measured:
- NAD+ + D-Glycerate <-> NADH + H+ + 2-Hydroxy-3-oxopropanoate
- NADP+ + D-Glycerate <-> H+ + NADPH + 2-Hydroxy-3-oxopropanoate
- NAD+ + L-Glycerate <-> NADH + H+ + 2-Hydroxy-3-oxopropanoate

EC 1.1.1.60, 2-hydroxy-3-oxopropionate reductase (SABIO-RK enzyme)
Other names: (R)-glycerate:NAD(P)+ oxidoreductase; tartronate semialdehyde reductase
Class: Oxidoreductases > Acting on the CH-OH group of donors > With NAD(+) or NADP(+) as acceptor